Fam184b: innate immunity interactions
Curated in InnateDB. Organism: Mus musculus.

Fam184b interacts with Ppp2ca (physical association). pull down, fibroblast, embryonic fibroblast cell line, PMID 17163575